A KEGG ortholog group

Functional classification
KEGG Orthology (KO) > Brite Hierarchies > Protein families: signaling and cellular processes > Transporters
Transporters > Other transporters > Electrochemical potential-driven transporters

The ortholog described above: sulfate transporter 2, low-affinity
KEGG ortholog K17469
Symbol: SULTR2

Genes in model organisms
Arabidopsis thaliana (thale cress): AST56, SULTR2;1
Oryza sativa japonica (Japanese rice): 4331932, 4331934

Cross-references
TC: 2.A.53.1

References
Pilsyk S and Paszewski A. Sulfate permeasesphylogenetic diversity of sulfate transport. Acta Biochim Pol 56:375-84 (2009) PMID:19724780
Takahashi H et al. The roles of three functional sulphate transporters involved in uptake and translocation of sulphate in Arabidopsis thaliana. Plant J 23:171-82 (2000) PMID:10929111
